# RFX6 (regulatory factor X6)

Organism: Homo sapiens
Source: CollecTRI2
Regulator class: DNA-binding transcription factor
Content: signed links from curated resources and from text mining of abstracts (ExTRI2); counts in brackets are statements of an increase or a decrease

Activated targets (3):
- GIP (gastric inhibitory polypeptide): ExTRI2 (6 up, 0 down); PMID 23192339, 27186351
- INS (insulin): ExTRI2 (2 up, 0 down); PMID 25497100, 20148032
- PGAM1 (phosphoglycerate mutase 1): ExTRI2 (2 up, 0 down); PMID 38093528

Repressed targets (2):
- LMX1A (LIM homeobox transcription factor 1 alpha): ExTRI2; PMID 31668390
- TPH1 (tryptophan hydroxylase 1): ExTRI2; PMID 31668390

Targets with no sign in the literature, given a positive sign by the database's default rules (5):
- GPR68 (G protein-coupled receptor 68): ExTRI2; PMID 27166427
- ABCC8 (ATP binding cassette subfamily C member 8): ExTRI2; PMID 25497096
- MIR145 (microRNA 145): ExTRI2; PMID 30509498
- GCK (glucokinase): ExTRI2; PMID 25497096
- GCG (glucagon): ExTRI2; PMID 38064570
